Enzyme: alizarin 2-beta-glucosyltransferase
EC 2.4.1.103
Class: Transferases > Glycosyltransferases > Hexosyltransferases
Systematic name: UDP-glucose:1,2-dihydroxy-9,10-anthraquinone 2-O-beta-D-glucosyltransferase
Also called: uridine diphosphoglucose-alizarin glucosyltransferase

Reaction
* UDP-glucose + 1,2-dihydroxy-9,10-anthraquinone = UDP + 1-hydroxy-2-(beta-D-glucosyloxy)-9,10-anthraquinone

Reactions in KEGG
* UDP-glucose + Alizarin <=> UDP + 1-Hydroxy-2-(beta-D-glucosyloxy)-9,10-anthraquinone (R03573)

Substrates
* UDP-glucose; 1,2-dihydroxy-9,10-anthraquinone

Products
* UDP; 1-hydroxy-2-(beta-D-glucosyloxy)-9,10-anthraquinone

Comment
* Acts on other hydroxy- and dihydroxy-derivatives of 9,10-anthraquinone.

History
* EC 2.4.1.103 created 1983

References
* Mateju J et al. Partial purification and properties of glucosyltransferase from Streptomyces aureofaciens. Folia Microbiol (Praha) 24:205-10 (1979) PMID:38193
